yaiS
Escherichia coli K-12 MG1655, RegulonDB 14.5

Location: 384059-384616, reverse strand
Promoter sequences: the transcription start is the capital letter

Genes in order:
1. yaiS (b0364): putative deacetylase YaiS

Transcription units:
- yaiS; activated by Nac. Weak evidence, PMID 19969540.
